Inositol phosphate metabolism (PW002495)

Organism: Saccharomyces cerevisiae S288C
Source: YMDB

Proteins
Inositol polyphosphate multikinase (ARG82, YDR173C, P07250); Inositol-pentakisphosphate 2-kinase (IPK1, YDR315C, Q06667); Phosphatidylinositol 4-kinase LSB6 (LSB6, YJL100W, P42951); Phosphatidylinositol 4-kinase STT4 (STT4, YLR305C, P37297); Phosphatidylinositol 3-kinase VPS34 (VPS34, YLR240W, P22543); 1-phosphatidylinositol-3-phosphate 5-kinase FAB1 (FAB1, YFR019W, P34756); Phosphatidylinositol 4-kinase PIK1 (PIK1, YNL267W, P39104); Probable phosphatidylinositol-4-phosphate 5-kinase MSS4 (MSS4, YDR208W, P38994); Triosephosphate isomerase (TPI1, YDR050C, P00942); Probable phosphatidylinositol-3,4,5-trisphosphate 3-phosphatase TEP1 (TEP1, YNL128W, P53916); CDP-diacylglycerol--inositol 3-phosphatidyltransferase (PIS1, YPR113W, P06197); Inositol monophosphatase 2 (INM2, YDR287W, Q05533); 1-phosphatidylinositol-4,5-bisphosphate phosphodiesterase 1 (PLC1, YPL268W, P32383); Inositol-1,4,5-trisphosphate 5-phosphatase 3 (INP53, YOR109W, Q12271); Inositol-1,4,5-trisphosphate 5-phosphatase 2 (INP52, YNL106C, P50942); Inositol-1,4,5-trisphosphate 5-phosphatase 4 (INP54, YOL065C, Q08227); Inositol-1,4,5-trisphosphate 5-phosphatase 1 (INP51, YIL002C, P40559); Inositol-3-phosphate synthase (INO1, YJL153C, P11986); Inositol monophosphatase 1 (INM1, YHR046C, P38710)

Metabolites
1D-Myo-inositol 1,4,5,6-tetrakisphosphate; 5-Diphosphoinositol pentakisphosphate; Adenosine triphosphate; NAD; D-Glyceraldehyde 3-phosphate; Myoinositol; 1-Phosphatidyl-D-myo-inositol; Inositol 1,4,5-trisphosphate; Acetyl-CoA; Dihydroxyacetone phosphate; Myo-Inositol hexakisphosphate; (2S,3R)-3-hydroxybutane-1,2,3-tricarboxylic acid; 1D-Myo-Inositol 1,3,4,5-tetrakisphosphate; 1D-myo-inositol 1-phosphate; 1D-myo-inositol 3-phosphate; 1D-myo-inositol 4,5-bisphosphate; Myo-inositol 1-phosphate; 1D-myo-inositol 1,4-bisphosphate; hydron; water; phosphate; ADP; Inositol 1,3,4,5,6-pentakisphosphate; Glucose 6-phosphate; Magnesium; 1-Diphosinositol pentakisphosphate; 3-diphospho-1D-myo-inositol 1,2,4,5,6-pentakisphosphate; 1D-myo-inositol 1,5-bis(diphosphate) 2,3,4,6-tetrakisphosphate; 3,5-bisdiphosphoinositol-1D-myo-inositol 2,3,4,6-tetrakisphosphate

Reactions of these enzymes among the pathway's metabolites
1. Adenosine triphosphate + hydron + Inositol 1,4,5-trisphosphate => 1D-Myo-Inositol 1,3,4,5-tetrakisphosphate + ADP; enzyme: Inositol polyphosphate multikinase (ARG82)
2. Adenosine triphosphate + hydron + 1D-Myo-Inositol 1,3,4,5-tetrakisphosphate => ADP + Inositol 1,3,4,5,6-pentakisphosphate; enzyme: Inositol polyphosphate multikinase (ARG82)
3. Adenosine triphosphate + hydron + Inositol 1,3,4,5,6-pentakisphosphate => Myo-Inositol hexakisphosphate + ADP; enzyme: Inositol-pentakisphosphate 2-kinase (IPK1)
4. Myo-Inositol hexakisphosphate + Adenosine triphosphate + hydron => 1-Diphosinositol pentakisphosphate + ADP; enzyme: Inositol polyphosphate multikinase (ARG82)
5. 1-Diphosinositol pentakisphosphate + Adenosine triphosphate => 1D-myo-inositol 1,5-bis(diphosphate) 2,3,4,6-tetrakisphosphate + ADP; enzyme: Inositol polyphosphate multikinase (ARG82)
6. 1-Diphosinositol pentakisphosphate + Adenosine triphosphate => 1D-myo-inositol 1,5-bis(diphosphate) 2,3,4,6-tetrakisphosphate + Adenosine diphosphate; enzyme: Inositol polyphosphate multikinase (ARG82)
7. Myo-inositol hexakisphosphate + Adenosine triphosphate + Hydrogen Ion => 1-Diphosinositol pentakisphosphate + Adenosine diphosphate; enzyme: Inositol polyphosphate multikinase (ARG82)
8. Myo-Inositol hexakisphosphate + Adenosine triphosphate + hydron => 3-diphospho-1D-myo-inositol 1,2,4,5,6-pentakisphosphate + ADP; enzyme: Inositol polyphosphate multikinase (ARG82)
9. Myo-Inositol hexakisphosphate + Adenosine triphosphate => 5-Diphosphoinositol pentakisphosphate + ADP; enzyme: Inositol polyphosphate multikinase (ARG82)
10. 5-Diphosphoinositol pentakisphosphate + Adenosine triphosphate => 1D-myo-inositol 1,5-bis(diphosphate) 2,3,4,6-tetrakisphosphate + Adenosine diphosphate; enzyme: Inositol polyphosphate multikinase (ARG82)
11. 5-Diphosphoinositol pentakisphosphate + Adenosine triphosphate => 3,5-bisdiphosphoinositol-1D-myo-inositol 2,3,4,6-tetrakisphosphate + Adenosine diphosphate; enzyme: Inositol polyphosphate multikinase (ARG82)
12. 5-Diphosphoinositol pentakisphosphate + Adenosine triphosphate => Myo-Inositol hexakisphosphate + ADP + hydron; enzyme: Inositol-pentakisphosphate 2-kinase (IPK1)
13. Myo-inositol hexakisphosphate + Adenosine triphosphate => 5-Diphosphoinositol pentakisphosphate + Adenosine diphosphate; enzyme: Inositol polyphosphate multikinase (ARG82)
14. 5-Diphosphoinositol pentakisphosphate + Adenosine triphosphate => Myo-inositol hexakisphosphate + Adenosine diphosphate + Hydrogen Ion; enzyme: Inositol-pentakisphosphate 2-kinase (IPK1)
15. 1D-Myo-Inositol 1,3,4,5-tetrakisphosphate + water => 1D-myo-inositol 1,4-bisphosphate + phosphate; enzyme: Inositol-1,4,5-trisphosphate 5-phosphatase 1 (INP51)
16. Adenosine triphosphate + hydron + Inositol 1,4,5-trisphosphate => 1D-Myo-inositol 1,4,5,6-tetrakisphosphate + ADP; enzyme: Inositol polyphosphate multikinase (ARG82)
17. Adenosine triphosphate + hydron + 1D-Myo-inositol 1,4,5,6-tetrakisphosphate => ADP + Inositol 1,3,4,5,6-pentakisphosphate; enzyme: Inositol polyphosphate multikinase (ARG82)
18. Dihydroxyacetone phosphate <=> D-Glyceraldehyde 3-phosphate; enzyme: Triosephosphate isomerase (TPI1)
19. 1D-myo-inositol 1-phosphate + water => Myoinositol + phosphate; enzyme: Inositol monophosphatase 2 (INM2), Inositol monophosphatase 1 (INM1)
20. Inositol 1,4,5-trisphosphate + water => 1D-myo-inositol 1,4-bisphosphate + phosphate; enzyme: Inositol-1,4,5-trisphosphate 5-phosphatase 1 (INP51)
21. 1D-myo-inositol 3-phosphate + water => Myoinositol + phosphate; enzyme: Inositol monophosphatase 1 (INM1)